Pathway figure: The Complete Genome Sequence of ‘Candidatus Liberibacter solanacearum’, the Bacterium Associated with Potato Zebra Chip Disease
Paper: The Complete Genome Sequence of ‘Candidatus Liberibacter solanacearum’, the Bacterium Associated with Potato Zebra Chip Disease. Hong Lin, et al. PLoS One. 2011;6(4):e19135. PMC3084294, F6

Caption: A typical prokaryotic folate biosynthetic pathway. Enzymes in red are those encoded by ‘Ca. L. solanacearum’ that are not encoded by ‘Ca. L. asiaticus’.
